Reaction: S-adenosyl-L-homocysteine (MNXM1102167) + malonyl-CoA methyl ester (MNXM1371172) = malonyl-CoA (MNXM1106093) + S-adenosyl-L-methionine (MNXM1363767)
Mass and charge balanced.
Compounds:
- S-adenosyl-L-homocysteine (MNXM1102167; chebi:57856), C14H20N6O5S, charge 0, SMILES NC1=NC=NC2=C1N=CN2[C@@H]1O[C@H](CSCC[C@H]([NH3+])C(=O)[O-])[C@@H](O)[C@H]1O
- malonyl-CoA methyl ester (MNXM1371172; chebi:71242), C25H36N7O19P3S, charge -4, SMILES COC(=O)CC(=O)SCCNC(=O)CCNC(=O)C(O)C(C)(C)COP(=O)([O-])OP(=O)([O-])OC[C@H]1O[C@@H](N2C=NC3=C2N=CN=C3N)[C@H](O)[C@@H]1OP(=O)([O-])[O-]
- malonyl-CoA (MNXM1106093; chebi:57384), C24H33N7O19P3S, charge -5, SMILES CC(C)(COP(=O)([O-])OP(=O)([O-])OC[C@H]1O[C@@H](N2C=NC3=C2N=CN=C3N)[C@H](O)[C@@H]1OP(=O)([O-])[O-])[C@@H](O)C(=O)NCCC(=O)NCCSC(=O)CC(=O)[O-]
- S-adenosyl-L-methionine (MNXM1363767; chebi:59789), C15H23N6O5S, charge 1, SMILES C[S+](CC[C@H]([NH3+])C(=O)[O-])C[C@H]1O[C@@H](N2C=NC3=C2N=CN=C3N)[C@H](O)[C@@H]1O

The same reaction in each source database:
- BiGG: S-Adenosyl-L-homocysteine + Malonyl-CoA methyl ester = S-Adenosyl-L-methionine + Malonyl CoA C24H33N7O19P3S
- Rhea: malonyl-CoA + S-adenosyl-L-methionine = malonyl-CoA methyl ester + S-adenosyl-L-homocysteine

Names: Malonyl-CoA methyltransferase

Source identifiers: BiGG MALCOAMT, Rhea 34899
MetaNetX MNXR188335
